Crb3 PMID: 14718572
Organism: Mus musculus, Homo sapiens
Type: Gene Ontology causal activity model
Gene products: CRB3, Crb3, PARD6A, Pard6a

Activities:
1. activity of CRB3 [mutant phenotype: PMID 14718572]
   part of: tight junction organization [PMID 14718572]

2. protein binding, enabled by CRB3 [physical interaction: PMID 14718572]

3. protein-macromolecule adaptor activity, enabled by PARD6A [physical interaction: PMID 14718572]

4. protein-macromolecule adaptor activity, enabled by Pard6a [sequence orthology: PMID 14718572]
Other statements:
- CRB3 (active in apical plasma membrane) [direct assay: PMID 14718572]
- CRB3 (active in tight junction) [direct assay: PMID 14718572]
- Crb3 (active in apical plasma membrane (part of enterocyte)) [direct assay: PMID 14718572]
- Crb3 (active in tight junction) [direct assay: PMID 14718572]